# GSN
Organism: Homo sapiens
Identifier: P06396
Protein name: Gelsolin

Regulation collected from pathway and interaction resources:
CASP3 (Caspase-3) inhibits (majority of sources) or activates GSN [BioGRID, CA1, Cui2007, HPRD, SIGNOR, SPIKE, Wang; PMID 23729654, 9323209, 9671712, 9930654]
SRC (Proto-oncogene tyrosine-protein kinase Src) activates GSN [HPRD, PhosphoSite, REACH, RLIMS-P, SIGNOR, Sparser, dbPTM, iPTMnet, phosphoELM; PMID 10210201, 23791551, 25966627, 28280241]
CASP3 complex inhibits GSN [SIGNOR; PMID 9323209, 9671712]
CSK (Tyrosine-protein kinase CSK) acts on GSN [HPRD, HPRD-phos, PhosphoPoint, PhosphoSite, iPTMnet, phosphoELM; PMID 10210201]
LIMK2 (LIM domain kinase 2) acts on GSN [HPRD, PhosphoPoint; PMID 11171090]
PTK2B (Protein-tyrosine kinase 2-beta) inhibits (majority of sources) or activates GSN [HPRD, Lit-BM-17, PhosphoPoint, SIGNOR, Wang; PMID 12578912]
TNIK (TRAF2 and NCK-interacting protein kinase) activates GSN [HPRD, PhosphoPoint, Wang; PMID 10521462]
VASP (Vasodilator-stimulated phosphoprotein) inhibits GSN [HPRD, Wang; PMID 11093254]
Signalling regulators without a cited paper, each activates GSN: ACTRT1, PIP5K1B, PLCG1, YES1 [Wang]; INPP5J, PIP5K1A [Cui2007, Wang]; PRKCZ, SCYL2 [PhosphoNetworks, Wang]
Signalling regulators without a cited paper, each inhibits GSN: CFD [KEGG]; PIKFYVE [KEGG, Wang]; PIP4K2A, PIP4K2B, PIP4K2C, PIP5K1C [Wang]
AR (Androgen receptor) induces transcription of GSN [GEREDB, HTRIdb; PMID 18673534, 20610535]
ATF3 (Cyclic AMP-dependent transcription factor ATF-3) induces transcription of GSN [ExTRI, NTNU.Curated, ReMap, DoRothEA confidence D; PMID 23536558]
EGR1 (Early growth response protein 1) induces transcription of GSN [ExTRI, NTNU.Curated, PAZAR, DoRothEA confidence D; PMID 18204200]
ESR1 (Estrogen receptor) induces transcription of GSN [DoRothEA-A, HTRI, HTRIdb, PAZAR, DoRothEA confidence A; PMID 20034404]
FOXP3 (Forkhead box protein P3) regulates transcription of GSN [HTRIdb; PMID 20554955]
SRF (Serum response factor) induces transcription of GSN [ExTRI, NTNU.Curated, ReMap, DoRothEA confidence D; PMID 15837932]
hsa-miR-141-3p targets the mRNA of GSN [miRTarBase; PMID 31996784]
Phosphorylation at Tyr35 by CSK [KEA; PMID 10210201]
Phosphorylation at Tyr86 by SRC [HPRD, PhosphoSite, dbPTM; PMID 10210201]; CSK [HPRD, KEA, PhosphoSite; PMID 10210201]
Phosphorylation at Tyr358 by CSK [KEA; PMID 10210201]
Cleavage at Asp403 by CASP3 [SIGNOR; PMID 9671712]
Phosphorylation at Tyr409 by SRC [HPRD, PhosphoSite, SIGNOR, dbPTM; PMID 10210201]; CSK [HPRD, KEA, PhosphoSite; PMID 10210201]
Phosphorylation at Tyr414 by SRC [KEA; PMID 10210201]; CSK [HPRD, KEA; PMID 10210201]
Phosphorylation at Tyr465 by SRC [HPRD, KEA, PhosphoSite, REACH, RLIMS-P, SIGNOR, Sparser, dbPTM, phosphoELM; PMID 10210201, 25966627, 28280241]; CSK [HPRD, KEA, PhosphoSite, phosphoELM; PMID 10210201]
Phosphorylation at Tyr552 by CSK [KEA; PMID 10210201]
Phosphorylation at Tyr600 by CSK [KEA; PMID 10210201]
Phosphorylation at Tyr603 by SRC [HPRD, PhosphoSite, SIGNOR, dbPTM; PMID 10210201]; CSK [HPRD, KEA, PhosphoSite; PMID 10210201]
Phosphorylation at Tyr651 by SRC [HPRD, PhosphoSite, SIGNOR, dbPTM; PMID 10210201]; CSK [HPRD, KEA, PhosphoSite; PMID 10210201]
Binding partners, no direction known: ACTB [BioGRID, HINT, HPRD; PMID 15215896, 33961781, 35271311, 10945978]; ACTN4 [HPRD, SPIKE; PMID 11733011, 16713569]; CAPZB [Cui2007, Wang]; TOM1L1 [HPRD, SPIKE; PMID 16169070]; VDAC1 [HPRD, SPIKE; PMID 11039896, 17254575]

Intercellular roles and location: ecm, extracellular, intracellular, secreted
NetPath pathways: Androgen receptor (AR); Epidermal growth factor receptor (EGFR)